Curated chemical-gene interactions, Comparative Toxicogenomics Database
Organism: Mus musculus

The compound results in increased expression of protein:
- Bcl2, Ccnd1, Hmox1, Jak2 (PMID 34423886)

The compound results in increased secretion of protein:
- Ccl2, Il1b, Il6, Tnf (PMID 34423886)

The compound results in increased phosphorylation of protein:
- Stat3 (PMID 34423886)

Interactions in context:
- the compound inhibits the reaction [limonin inhibits the reaction [Arginine results in increased expression of BCL2 protein]] (PMID 34423886)
- the compound inhibits the reaction [limonin inhibits the reaction [Ceruletide results in increased expression of BCL2 protein]] (PMID 34423886)
- the compound inhibits the reaction [limonin inhibits the reaction [Arginine results in increased secretion of CCL2 protein]] (PMID 34423886)
- the compound inhibits the reaction [limonin inhibits the reaction [Ceruletide results in increased secretion of CCL2 protein]] (PMID 34423886)
- the compound inhibits the reaction [limonin inhibits the reaction [Arginine results in increased expression of CCND1 protein]] (PMID 34423886)
- the compound inhibits the reaction [limonin inhibits the reaction [Ceruletide results in increased expression of CCND1 protein]] (PMID 34423886)
- the compound inhibits the reaction [limonin inhibits the reaction [Arginine results in increased expression of HMOX1 protein]] (PMID 34423886)
- the compound inhibits the reaction [limonin inhibits the reaction [Ceruletide results in increased expression of HMOX1 protein]] (PMID 34423886)
- the compound inhibits the reaction [limonin inhibits the reaction [Arginine results in increased secretion of IL1B protein]] (PMID 34423886)
- the compound inhibits the reaction [limonin inhibits the reaction [Ceruletide results in increased secretion of IL1B protein]] (PMID 34423886)
- the compound inhibits the reaction [limonin inhibits the reaction [Arginine results in increased secretion of IL6 protein]] (PMID 34423886)
- the compound inhibits the reaction [limonin inhibits the reaction [Ceruletide results in increased secretion of IL6 protein]] (PMID 34423886)
- the compound inhibits the reaction [limonin inhibits the reaction [Arginine results in increased expression of JAK2 protein]] (PMID 34423886)
- the compound inhibits the reaction [limonin inhibits the reaction [Ceruletide results in increased expression of JAK2 protein]] (PMID 34423886)
- the compound inhibits the reaction [limonin inhibits the reaction [Arginine results in increased phosphorylation of STAT3 protein]] (PMID 34423886)
- the compound inhibits the reaction [limonin inhibits the reaction [Ceruletide results in increased phosphorylation of STAT3 protein]] (PMID 34423886)
- the compound inhibits the reaction [limonin inhibits the reaction [Arginine results in increased secretion of TNF protein]] (PMID 34423886)
- the compound inhibits the reaction [limonin inhibits the reaction [Ceruletide results in increased secretion of TNF protein]] (PMID 34423886)

Effects on cell and tissue processes:
- the compound inhibits the reaction [Amsacrine results in increased DNA catabolic process], in Cell Line, Tumor, Cell Nucleus (PMID 6309576)
- the compound inhibits the reaction [limonin inhibits the reaction [Arginine results in increased glutathione metabolic process]], in Pancreas (PMID 34423886)
- the compound inhibits the reaction [limonin inhibits the reaction [[Arginine results in increased glutathione metabolic process] which results in decreased abundance of Glutathione]], in Pancreas (PMID 34423886)
- the compound inhibits the reaction [limonin inhibits the reaction [Ceruletide results in increased glutathione metabolic process]], in Pancreas (PMID 34423886)
- the compound inhibits the reaction [limonin inhibits the reaction [[Ceruletide results in increased glutathione metabolic process] which results in decreased abundance of Glutathione]], in Pancreas (PMID 34423886)
- the compound results in increased glutathione metabolic process, in Pancreas (PMID 34423886)
- [the compound results in increased glutathione metabolic process] which results in decreased abundance of Glutathione, in Pancreas (PMID 34423886)
- the compound inhibits the reaction [limonin inhibits the reaction [Arginine results in increased lipid oxidation]], in Pancreas (PMID 34423886)
- the compound inhibits the reaction [limonin inhibits the reaction [[Arginine results in increased lipid oxidation] which results in increased abundance of Malondialdehyde]], in Pancreas (PMID 34423886)
- the compound inhibits the reaction [limonin inhibits the reaction [Ceruletide results in increased lipid oxidation]], in Pancreas (PMID 34423886)
- the compound inhibits the reaction [limonin inhibits the reaction [[Ceruletide results in increased lipid oxidation] which results in increased abundance of Malondialdehyde]], in Pancreas (PMID 34423886)
- the compound results in increased lipid oxidation, in Pancreas (PMID 34423886)
- [the compound results in increased lipid oxidation] which results in increased abundance of Malondialdehyde, in Pancreas (PMID 34423886)
- the compound inhibits the reaction [limonin inhibits the reaction [Arginine results in increased negative regulation of superoxide dismutase activity]], in Pancreas (PMID 34423886)
- the compound inhibits the reaction [limonin inhibits the reaction [Ceruletide results in increased negative regulation of superoxide dismutase activity]], in Pancreas (PMID 34423886)
- the compound results in increased negative regulation of superoxide dismutase activity, in Pancreas (PMID 34423886)
- the compound inhibits the reaction [limonin inhibits the reaction [Arginine results in increased positive regulation of protein localization to nucleus]], in Pancreas (PMID 34423886)
- the compound inhibits the reaction [limonin inhibits the reaction [[Arginine results in increased positive regulation of protein localization to nucleus] which affects the localization of NFE2L2 protein]], in Pancreas (PMID 34423886)
- the compound inhibits the reaction [limonin inhibits the reaction [Ceruletide results in increased positive regulation of protein localization to nucleus]], in Pancreas (PMID 34423886)
- the compound inhibits the reaction [limonin inhibits the reaction [[Ceruletide results in increased positive regulation of protein localization to nucleus] which affects the localization of NFE2L2 protein]], in Pancreas (PMID 34423886)
- the compound results in increased positive regulation of protein localization to nucleus, in Pancreas (PMID 34423886)
- [the compound results in increased positive regulation of protein localization to nucleus] which affects the localization of NFE2L2 protein, in Pancreas (PMID 34423886)
- the compound results in decreased response to triterpenoid, in Pancreas (PMID 34423886)
- [the compound results in decreased response to triterpenoid] which results in decreased susceptibility to limonin, in Pancreas (PMID 34423886)

Compound: coumermycin (MeSH C004628)
